PLPPR3 (lipid phosphate phosphatase-related protein type 3)
Signalling relations curated in SPIKE. Organism: Homo sapiens.

- Interacts with: STRN4 (Y2H) [PMID 16169070]; BAG6 (Y2H) [PMID 16169070]